marinobufagenin
Rattus norvegicus, Comparative Toxicogenomics Database, MeSH C093896

Marinobufagenin results in decreased expression of mRNA:
- Mir101a, Mir106b, Mir130a, Mir140, Mir141, Mir142, Mir144, Mir182, Mir185, Mir18a, Mir196a2, Mir196b, Mir210, Mir222, Mir29b1, Mir32, Mir320a, Mir324, Mir375, Mir423, Mir93, Mir96 (PMID 26702050)

Marinobufagenin results in increased expression of mRNA:
- Col1a1, Mir122, Mir23a, Mir322 (PMID 26702050)

Effects on cell and tissue processes:
- marinobufagenin results in increased collagen biosynthetic process, in Heart, Fibroblasts, Cells, Cultured (PMID 26702050)
